iIS312: Other
Organism: Trypanosoma cruzi Dm28c
4 reactions and 7 genes.

reaction | equation | compartment | EC | gene rule | PMID
r0009: Pyrophosphate phosphohydrolase EC:3.6.1.1 | H2O + Diphosphate => H+ + 2 Phosphate | peroxisome/glyoxysome | 3.6.1.1 | TCDM_13977 | -
PPA: Inorganic diphosphatase | H2O + Diphosphate => H+ + 2 Phosphate | cytosol | 3.6.1.1 | TCDM_13977 | -
PPAm: Inorganic diphosphatase | H2O + Diphosphate => H+ + 2 Phosphate | mitochondria | 3.6.1.1 | TCDM_13977 | -
ADK1g: Adenylatekinase,glycosome | AMP C10H12N5O7P + ATP C10H12N5O13P3 <=> 2 ADP C10H12N5O10P2 | peroxisome/glyoxysome | - | TCDM_03235 or TCDM_04158 or TCDM_08877 or TCDM_13770 or TCDM_13973 or TCDM_14420 | -

Genes: TCDM_13977, TCDM_03235, TCDM_04158, TCDM_08877, TCDM_13770, TCDM_13973, TCDM_14420